Phosphatidylethanolamine and phosphatidylserine metabolism

Organism: Toxoplasma gondii ME49
Source: Library of Apicomplexan Metabolic Pathways (LAMP)

Enzymes:
- Phosphatidylethanolamine N-methyltransferase; EC Number: 2.1.1.17; Gene id: TGME49_247590; Protein localisation: Extracellular?; Localisation data source: Previous publication
- Glycerol-3-phosphate O-acyltransferase; EC Number: 2.3.1.15; Gene id: TGME49_203570
- Glycerol-3-phosphate O-acyltransferase; EC Number: 2.3.1.15; Gene id: TGME49_256980; Protein localisation: Plasma membrane; Localisation data source: Previous publication
- Glycerol-3-phosphate O-acyltransferase; EC Number: 2.3.1.15; Gene id: TGME49_270910; Protein localisation: Apicoplast; Localisation data source: Orthology transformation from P. falciparum
- Diacylglycerol O-acyltransferase; EC Number: 2.3.1.20; Gene id: TGME49_226370
- Diacylglycerol O-acyltransferase; EC Number: 2.3.1.20; Gene id: TGME49_232730
- Diacylglycerol O-acyltransferase; EC Number: 2.3.1.20; Gene id: TGME49_275600
- 1-Acylglycerol-3-phosphate O-acyltransferase; EC Number: 2.3.1.51; Gene id: TGME49_240860; Protein localisation: Apicoplast; Localisation data source: Previous publication
- 1-Acylglycerol-3-phosphate O-acyltransferase; EC Number: 2.3.1.51; Gene id: TGME49_297640
- Diacylglycerol kinase; EC Number: 2.7.1.107; Gene id: TGME49_202460; Protein localisation: Nucleus; Localisation data source: Previous publication
- Diacylglycerol kinase; EC Number: 2.7.1.107; Gene id: TGME49_239250; Protein localisation: Apicoplast; Localisation data source: Previous publication
- Diacylglycerol kinase; EC Number: 2.7.1.107; Gene id: TGME49_259830
- Ethanolamine kinase; EC Number: 2.7.1.82; Gene id: TGME49_265000
- Ethanolamine kinase; EC Number: 2.7.1.82; Gene id: TGME49_306540; Protein localisation: Nucleus; Localisation data source: Previous publication
- Ethanolamine-phosphate cytidylyltransferase; EC Number: 2.7.7.14; Gene id: TGME49_310280
- Phosphatidate cytidylyltransferase; EC Number: 2.7.7.41; Gene id: TGME49_263785
- Phosphatidate cytidylyltransferase; EC Number: 2.7.7.41; Gene id: TGME49_281980
- Cardiolipin synthetase; EC Number: 2.7.8.-; Gene id: TGME49_309940; Protein localisation: Nucleus; Localisation data source: Previous publication
- Ethanolaminephosphotransferase; EC Number: 2.7.8.1; Gene id: TGME49_257510
- Ethanolaminephosphotransferase; EC Number: 2.7.8.1; Gene id: TGME49_261760
- L-serine-phosphatidylethanolamine phosphatidyltransferase (phosphatidylserine synthase 2); EC Number: 2.7.8.29; Gene id: TGME49_261480
- L-serine-phosphatidylethanolamine phosphatidyltransferase (phosphatidylserine synthase 2); EC Number: 2.7.8.29; Gene id: TGME49_273540; Protein localisation: Plasma membrane; Localisation data source: Previous publication
- CDP-diacylglycerol-glycerol-3-phosphate 3-phosphatidyltransferase; EC Number: 2.7.8.5; Gene id: TGME49_246530
- Triacylglycerol lipase; EC Number: 3.1.1.3; Gene id: TGME49_254330
- Triacylglycerol lipase; EC Number: 3.1.1.3; Gene id: TGME49_262400; Protein localisation: Extracellular?; Localisation data source: Previous publication
- Triacylglycerol lipase; EC Number: 3.1.1.3; Gene id: TGME49_269300
- Triacylglycerol lipase; EC Number: 3.1.1.3; Gene id: TGME49_293240
- Phospholipase A2; EC Number: 3.1.1.4; Gene id: TGME49_231370
- Phospholipase A2; EC Number: 3.1.1.4; Gene id: TGME49_254420
- Phospholipase A2; EC Number: 3.1.1.4; Gene id: TGME49_305140; Protein localisation: Nucleus; Localisation data source: Previous publication
- Phospholipase A2; EC Number: 3.1.1.4; 3.1.1.3; Gene id: TGME49_212130; Protein localisation: Plasma membrane; Localisation data source: Previous publication
- Lysohospholipase; EC Number: 3.1.1.5; Gene id: TGME49_226390
- Lysohospholipase; EC Number: 3.1.1.5; Gene id: TGME49_306330; Protein localisation: Cytosol; Localisation data source: Previous publication
- Phosphatidylglycerophosphatase; EC Number: 3.1.3.27; Gene id: Missing in annotation
- Phospholipase C; EC Number: 3.1.4.3; Gene id: TGME49_248830; Protein localisation: Plasma membrane; Nucleus?; Localisation data source: Apiloc; Previous publication
- Glycerophosphodiester phosphodiesterase; EC Number: 3.1.4.46; Gene id: TGME49_256090; Protein localisation: Mitochondrion; Localisation data source: Previous publication
- Glycerophosphodiester phosphodiesterase; EC Number: 3.1.4.46; Gene id: TGME49_263270; Protein localisation: Plasma membrane; Localisation data source: Previous publication
- Phosphatidylserine decarboxylase; EC Number: 4.1.1.65; Gene id: TGME49_225550; Protein localisation: Apicoplast; Localisation data source: Previous publication
- Phosphatidylserine decarboxylase; EC Number: 4.1.1.65; Gene id: TGME49_269920; Protein localisation: Cytosol; Localisation data source: Previous publication
- Acyl-CoA synthetase; EC Number: 6.2.1.3; Gene id: TGME49_043800; Protein localisation: Cytosol; Localisation data source: Previous publication
- Acyl-CoA synthetase; EC Number: 6.2.1.3; Gene id: TGME49_247760; Protein localisation: Mitochondrion; Localisation data source: Previous publication
- Acyl-CoA synthetase; EC Number: 6.2.1.3; Gene id: TGME49_297220
- Acyl-CoA synthetase; EC Number: 6.2.1.3; Gene id: TGME49_310080; Protein localisation: Cytosol; Localisation data source: Previous publication
- Acyl-CoA synthetase; EC Number: 6.2.1.3; Gene id: TGME49_310150; Protein localisation: Mitochondrion; Localisation data source: Previous publication
- Phosphatidylethanolamine binding protein; EC Number: none; Gene id: TGME49_207930; Protein localisation: Extracellular; Localisation data source: Previous publication
- Acyl-CoA binding protein; EC Number: none; Gene id: TGME49_234510
- MSF-1; EC Number: none; Gene id: TGME49_254250

Phospholipids are crucial components of the cell membrane bilayers. Most of these phospholipids are composed of a diglyceride (diacylglycerol) moiety, a phosphate group and a simple organic molecule such as choline, serine or ethanolamine. The anionic phosphate group and polar groups such as choline forms the hydrophilic head and the fatty acid chains in diacylglycerol forms the hydrophobic tails in the membrane bilayer. Phosphatidic acids with ethanolamine and serine attached are referred to as phosphatidylethanolamine (cephalin) and phosphatidylserine respectively. Phosphatidylethanolamine is found in all living cells and it is the principal phospholipid in bacteria.
Toxoplasma gondii can de novo synthesise phospholipids such as phosphatidylcholine, phosphatidylethanolamine and phosphatidylserine. Gupta et al has quantified the composition of different phospholipids in free T. gondii parasites. According to this, the most abundant phospholipid is phosphatidylcholine (75%) and it is followed by phosphatidylethanolamine (10%). Other phospholipids quantified are phosphatidylinositol (7.5%), phosphatidylserine (6%) and phosphatidate (1%) [1]. The labelling experiments showed that phosphatidylserine and phosphatidylethanolamine can be produced from serine in extracellular parasites. In addition, phosphatidylethanolamine can be synthesised from ethanolamine acquired from extracellular type medium in the parasites. The rate of synthesis of these phospholipids did not change between extracellular type and intracellular type media. The measurement of activities of important enzymes of phosphatidylserine and phosphatidylethanolamine biosynthesis was measured. This suggested that phosphatidylserine synthase in T. gondii catalyses the reaction via base (simple molecule group) exchange and the activity is dependent on ca2+ and phospholipids rather than on CDP-diacylglycerol. In addition, the inclusion of phosphatidylethanolamine in reaction has led to 6-8 fold increase in phosphatidylserine synthesis. This suggests that phosphatidylethanolamine provides phosphatidyl moiety and the enzyme replaces ethanolamine residue with serine leading to base-exchange based phosphatidylserine biosynthesis. Phosphatidylserine decarboxylase showed 200-fold higher activity in comparison to other key enzymes studied and 10-fold higher activity than phosphatidylserine decarboxylase enzymes from other species. In addition, the activity of ethanolamine phosphotransferase confirmed the presence of phosphatidylethanolamine generation from ethanolamine (acquired from external medium) [1].
The enzymes which belong to the catabolism branch of phosphatidylethanolamine metabolism are also present in T. gondii. Although, the enzyme phosphatidylethanolamine N-methyltransferase (2.1.1.17, produces monomethyl-phosphatidylethanolamine) is present, the enzyme phosphatidyl-N-methylethanolamine N-methyltransferase (2.1.1.71) which leads to synthesis of phosphatidylcholine is absent. The enzymes 2.1.1.17 and 2.1.1.71 are absent in Plasmodium falciparum. According to MPMP annotation, the phosphatidylserine synthase present in P. falciparum is CDP-diacylglycerol serine-O-phosphatidyltransferase (2.7.8.8). This is one of the main differences between Plasmodium and Toxoplasma as Toxoplasma possesses base-exchange phosphatidylserine synthase (2.7.8.29). The enzymes involved in cardiolipin biosynthesis are present in both T. gondii and P. falciparum.

Sources and fates of metabolites:
- substrate Ethanolamine, from Host
- product O-Phosphoethanolamine, used in Phosphatidylcholine metabolism
- substrate Fatty acid, from Fatty acid biosynthesis in the apicoplast, Fatty acid elongation in the cytosol, Fatty acid elongation in the ER, Host
- product Cardiolipin, used in Inner mitochondrial membrane
- substrate Glycerol-3P, from Glycolysis
- product Triacylglycerol, used in Recycling of phospholipids, Storage in lipid bodies
- substrate Serine, from Glycine, serine and cysteine metabolism
- product Monomethyl-phosphatidylethanolamine, used in ?
- substrate S-adenosylmethionine, from Methionine metabolism
- product S-adenosylhomocysteine, used in Methionine metabolism
